Type: protein
Organism: Homo sapiens

Curated causal relations that act on it:
1. Complement C1 complex (complex: C1R, C1S, Complement C1q) up-regulates the activity of [this protein] by cleavage at Ser20 (LYPGLADsAPSCPQN), Arg243 (KTKESLGrKIQIQRS).
  Evidence (PMID 31331124): C1s subsequently activate serum proteins C4 and [this protein]. C4 is cleaved to fragment C4a, which is an anaphylatoxin, and to fragment C4b, which is deposited on the adjacent surfaces. [this protein] is cleaved to a fragment C2b, and larger fragment C2a, which binds noncovalently to C4b on the target cell membrane. This forms the C4b2a complex
2. MASP1 (Mannan-binding lectin serine protease 1) up-regulates the activity of [this protein] by cleavage at Arg243 (KTKESLGrKIQIQRS), Ser20 (LYPGLADsAPSCPQN).
  Evidence (PMID 11907111; Homo sapiens, plasma cell): The MASPs in the preparations had proteolytic activities against C4, [this protein], and C3 in the fluid phase
3. MASP2 (Mannan-binding lectin serine protease 2) up-regulates the activity of [this protein] by cleavage at Arg243 (KTKESLGrKIQIQRS), Ser20 (LYPGLADsAPSCPQN).
  Evidence (PMID 11907111; Homo sapiens, plasma cell): The MASPs in the preparations had proteolytic activities against C4, [this protein], and C3 in the fluid phase

Regulated entity: C2
Identifier: P06681
Protein name: Complement C2